Reaction: (9Z)-heptadecenoyl-CoA + NADP(+) + 2 H2O = heptadecanoyl-CoA + H(+) + O2 + NADPH
Mass and charge balanced.
Compounds:
- (9Z)-heptadecenoyl-CoA (MNXM1101929; chebi:74308), C38H62N7O17P3S, charge -4, SMILES CCCCCCC/C=C\CCCCCCCC(=O)SCCNC(=O)CCNC(=O)[C@H](O)C(C)(C)COP(=O)([O-])OP(=O)([O-])OC[C@H]1O[C@@H](N2C=NC3=C2N=CN=C3N)[C@H](O)[C@@H]1OP(=O)([O-])[O-]
- NADP(+) (MNXM5; chebi:58349), C21H25N7O17P3, charge -3, SMILES NC(=O)C1=CC=C[N+]([C@@H]2O[C@H](COP(=O)([O-])OP(=O)([O-])OC[C@H]3O[C@@H](N4C=NC5=C4N=CN=C5N)[C@H](OP(=O)([O-])[O-])[C@@H]3O)[C@@H](O)[C@H]2O)=C1
- H2O (WATER; mnx:WATER), H2O, charge 0, SMILES [H]O[H]
- heptadecanoyl-CoA (MNXM1104779; chebi:74307), C38H64N7O17P3S, charge -4, SMILES CCCCCCCCCCCCCCCCC(=O)SCCNC(=O)CCNC(=O)[C@H](O)C(C)(C)COP(=O)([O-])OP(=O)([O-])OC[C@H]1O[C@@H](N2C=NC3=C2N=CN=C3N)[C@H](O)[C@@H]1OP(=O)([O-])[O-]
- H(+) (MNXM1; mnx:PROTON), H, charge 1, SMILES [H+]
- O2 (MNXM735438; chebi:15379), O2, charge 0, SMILES O=O
- NADPH (MNXM738702; chebi:57783), C21H26N7O17P3, charge -4, SMILES NC(=O)C1=CN([C@@H]2O[C@H](COP(=O)([O-])OP(=O)([O-])OC[C@H]3O[C@@H](N4C=NC5=C4N=CN=C5N)[C@H](OP(=O)([O-])[O-])[C@@H]3O)[C@@H](O)[C@H]2O)C=CC1

The same reaction in each source database:
- BiGG: 2 H2O H2O + Nicotinamide adenine dinucleotide phosphate + 9Z-Heptadecenoyl Coenzyme A = H+ + Nicotinamide adenine dinucleotide phosphate - reduced + O2 O2 + Heptadecanoyl coa
- VMH: O2 + h + Nicotinamide adenine dinucleotide phosphate - reduced + heptadecanoyl coa => 2 Water + Nicotinamide adenine dinucleotide phosphate + 9Z-Heptadecenoyl Coenzyme A

Names: Stearoyl Coenzyme A 9-Desaturase

Source identifiers: BiGG HMR_2289, VMH HMR_2289
MetaNetX MNXR158492
